Organism: Homo sapiens
Source: PhosphoSitePlus kinase-substrate dataset
Notation: residue and position, then seven residues on each side, with modifiable residues in lower case

Substrates (9):
- CAMK2A (calcium/calmodulin dependent protein kinase II alpha): S332 DGVKkRKsssSVQLM (in vitro)
- CREB1 (cAMP responsive element binding protein 1): S119 EILsRRPsyRkILND in pKID (in vitro)
- HDAC5 (histone deacetylase 5): S498 RPLSRtQsSPLPQsP (in vivo and in vitro); S259 FPLRkTAsEPNLKVR (in vivo and in vitro)
- HNRNPL (heterogeneous nuclear ribonucleoprotein L): S544 GkSERSssGLLEWES (in vivo and in vitro)
- NOVA2 (NOVA alternative splicing regulator 2): T27 VCTKRsNtGEEGEYF (in vivo); S194 EQVHKAVsAIVQKVQ in KH_1 (in vivo); S25 EVVCTKRsNtGEEGE (in vivo)
- NUMB (NUMB endocytic adaptor protein): S276 EQLARQGsFrGFPAL in NumbF (in vitro, rat kinase)
- PHB2 (prohibitin 2): S91 RARPRkIssPTGSkD in Band_7 (in vivo and in vitro)
- RELA (RELA proto-oncogene, NF-kB subunit): S536 sGDEDFSsIADMDFS (in vitro)
- STMN1 (stathmin 1): S16 kELEKrAsGQAFELI in Stathmin (in vitro)

Kinase: CAMK4 (calcium/calmodulin dependent protein kinase IV)
